MNXR197709: 3-carboxyethylcatechol 2,3-dioxygenase

Reaction: (2Z,4E)-2-hydroxy-6-oxonona-2,4-dienedioate (MNXM1364441) + H(+) (MNXM1) = O2 (MNXM735438) + 3-(2,3-dihydroxyphenyl)propanoate (MNXM826)
Mass and charge balanced.
Compounds:
- (2Z,4E)-2-hydroxy-6-oxonona-2,4-dienedioate (MNXM1364441; chebi:66887), C9H8O6, charge -2, SMILES O=C([O-])CCC(=O)/C=C/C=C(\O)C(=O)[O-]
- H(+) (MNXM1; mnx:PROTON), H, charge 1, SMILES [H+]
- O2 (MNXM735438; chebi:15379), O2, charge 0, SMILES O=O
- 3-(2,3-dihydroxyphenyl)propanoate (MNXM826; chebi:46951), C9H9O4, charge -1, SMILES O=C([O-])CCC1=C(O)C(O)=CC=C1
EC numbers: 1.13.11.16 (3-carboxyethylcatechol 2,3-dioxygenase)

The same reaction in each source database:
- MetaCyc 1.13.11.16-RXN: 3-(2,3-dihydroxyphenyl)propanoate + dioxygen => H+ + (2Z,4E)-2-hydroxy-6-oxonona-2,4-diene-1,9-dioate
- Rhea 23840: 3-(2,3-dihydroxyphenyl)propanoate + O2 = (2Z,4E)-2-hydroxy-6-oxonona-2,4-dienedioate + H(+)
